Sterol O-acyltransferase 1 (ARE1, YCR048W, UniProt P25628); also called Sterol-ester synthase 1

Organism: Saccharomyces cerevisiae S288C
EC: 2.3.1.-
Location: Endoplasmic reticulum membrane; Multi-pass membrane protein
General function: Involved in O-acyltransferase activity
Specific function: Acyl-CoA + cholesterol = CoA + cholesterol ester

Pathways
Steroid biosynthesis (PW002482); Steroid biosynthesis (ec00100)

Reactions
episterol + oleoyl-CoA <=> episteryl oleate + Coenzyme A
ergosterol + oleoyl-CoA <=> ergosteryl oleate + Coenzyme A
24-methylidene-5alpha-cholest-8-en-3beta-ol + oleoyl-CoA <=> fecosteryl oleate + Coenzyme A
oleoyl-CoA + Lanosterin <=> Coenzyme A + lanosteryl oleate
zymosterol + oleoyl-CoA <=> zymosteryl oleate + Coenzyme A

Metabolites
Coenzyme A; Lanosterin; Cholesterol; oleoyl-CoA; episterol; episteryl oleate; ergosteryl oleate; ergosterol; fecosteryl oleate; 24-methylidene-5alpha-cholest-8-en-3beta-ol; lanosteryl oleate; lanosterol; zymosterol; zymosteryl oleate; episteryl palmitoleate; ergosteryl palmitoleate; fecosteryl palmitoleate; lanosteryl palmitoleate; zymosteryl palmitoleate

References
PMID 1574125, PMID 17322287, PMID 8650549, PMID 17330950, PMID 17287358, PMID 17563356, PMID 18407956